Organism: Pseudomonas fluorescens (strain ATCC BAA-477 / NRRL B-23932 / Pf-5)

Sub-pathway: (S)-tetrahydrodipicolinate from L-aspartate
Step 4 of 4: 4-hydroxy-tetrahydrodipicolinate reductase, gene dapB (PFL_0829), UniProt Q4KIG9, EC 1.17.1.8
  (S)-2,3,4,5-tetrahydrodipicolinate + NAD(+) + H2O = (2S,4S)-4-hydroxy-2,3,4,5-tetrahydrodipicolinate + NADH + H(+) [RHEA:35323]
  (S)-2,3,4,5-tetrahydrodipicolinate + NADP(+) + H2O = (2S,4S)-4-hydroxy-2,3,4,5-tetrahydrodipicolinate + NADPH + H(+) [RHEA:35331]
  Location: Cytoplasm
  Evidence for the pathway: by sequence model

Sub-pathway: LL-2,6-diaminopimelate from (S)-tetrahydrodipicolinate (succinylase route)
Step 3 of 3: Succinyl-diaminopimelate desuccinylase, gene dapE (PFL_1165), UniProt Q4KHI7, EC 3.5.1.18
  N-succinyl-(2S,6S)-2,6-diaminopimelate + H2O = (2S,6S)-2,6-diaminopimelate + succinate [RHEA:22608]
  Cofactors: Zn(2+), Co(2+)
  Evidence for the pathway: by sequence model

Pathway: L-lysine biosynthesis via DAP pathway (amino-acid biosynthesis) in Pseudomonas fluorescens (strain ATCC BAA-477 / NRRL B-23932 / Pf-5).
